Possible Homo sapiens genes, matched automatically to the figure's text: HMGB1, S100B, CDC42

Caption: Schematic representation of the relationship between RAGE and neurite outgrowth after spinal cord injury. The binding RAGE to HMGB1 promotes Rac, Cdc42 pathway and is involved in the dynamics of actin cytoskeleton. Also, the binding RAGE to S100B increases cell motility and is related to CREB, NF-κB, STAT3 signaling. These mechanisms result in the promotion of neurite outgrowth and finally may improve the functional decline after spinal cord injury.
Paper: Receptor for Advanced Glycation End Products (RAGE) and Its Ligands: Focus on Spinal Cord Injury. Juhyun Song, et al. Int J Mol Sci. 2014 Aug;15(8):13172-13191. PMC4159787, F3
Pathway figure: The relationship between RAGE and neurite outgrowth after spinal cord injury
